marbofloxacin
Canis lupus familiaris, Comparative Toxicogenomics Database, MeSH C080260

Marbofloxacin results in increased expression of mRNA:
- CASP8, FADD, TNF, TNFRSF1A, TRADD (PMID 31005593)

Marbofloxacin results in increased expression of protein:
- TNF, TNFRSF1A (PMID 31005593)

Interactions in context:
- TNFRSF1A mRNA promotes the reaction [marbofloxacin results in increased expression of CASP8 mRNA] (PMID 31005593)
- TNFRSF1A mRNA promotes the reaction [marbofloxacin results in increased expression of TRADD mRNA] (PMID 31005593)

Effects on cell and tissue processes:
- marbofloxacin results in increased negative regulation of cell population proliferation, in Chondrocytes, Cells, Cultured (PMID 31005593)
- marbofloxacin results in increased positive regulation of apoptotic process, in Chondrocytes, Cells, Cultured (PMID 31005593)
- TNFRSF1A mRNA promotes the reaction [marbofloxacin results in increased positive regulation of apoptotic process], in Chondrocytes, Cells, Cultured (PMID 31005593)
